MNXR194334: reaction in the MetaNetX namespace

Reaction: a 2'-deoxyribonucleoside 5'-diphosphate + phosphate = a 2'-deoxyribonucleoside 5'-triphosphate + H2O
Not balanced or not checked.
Compounds:
- a 2'-deoxyribonucleoside 5'-diphosphate (MNXM732586; chebi:73316), C5H8O9P2*, charge -3, SMILES [*][C@H]1C[C@H](O)[C@@H](COP(=O)([O-])OP(=O)([O-])[O-])O1
- phosphate (MNXM9; chebi:43474), HO4P, charge -2, SMILES [H]OP(=O)([O-])[O-]
- a 2'-deoxyribonucleoside 5'-triphosphate (MNXM96330; chebi:61560), C5H8O12P3*, charge -4, SMILES [*][C@H]1C[C@H](O)[C@@H](COP(=O)([O-])OP(=O)([O-])OP(=O)([O-])[O-])O1
- H2O (WATER; mnx:WATER), H2O, charge 0, SMILES [H]O[H]

The same reaction in each source database:
- Rhea 64916: a 2'-deoxyribonucleoside 5'-triphosphate + H2O = a 2'-deoxyribonucleoside 5'-diphosphate + phosphate + H(+)
